MNXR123088: RXN-9970.c

Reaction: di-trans, poly-cis-polyprenyl diphosphate (C80) (MNXM11350) + H2O (WATER) = diphosphate (MNXM11) + di-trans, poly-cis-polyprenol (C80) (MNXM732455)
Mass and charge balanced.
Compounds:
- di-trans, poly-cis-polyprenyl diphosphate (C80) (MNXM11350; metacycM:CPD-10712), C80H129O7P2, charge -3, SMILES CC(C)=CCC/C(C)=C/CC/C(C)=C/CC/C(C)=C\CC/C(C)=C\CC/C(C)=C\CC/C(C)=C\CC/C(C)=C\CC/C(C)=C\CC/C(C)=C\CC/C(C)=C\CC/C(C)=C\CC/C(C)=C\CC/C(C)=C\CC/C(C)=C\CC/C(C)=C\COP(=O)([O-])OP(=O)([O-])[O-]
- H2O (WATER; mnx:WATER), H2O, charge 0, SMILES [H]O[H]
- diphosphate (MNXM11; chebi:33019), HO7P2, charge -3, SMILES [H]OP(=O)([O-])OP(=O)([O-])[O-]
- di-trans, poly-cis-polyprenol (C80) (MNXM732455; metacycM:CPD-10713), C80H130O, charge 0, SMILES CC(C)=CCC/C(C)=C/CC/C(C)=C/CC/C(C)=C\CC/C(C)=C\CC/C(C)=C\CC/C(C)=C\CC/C(C)=C\CC/C(C)=C\CC/C(C)=C\CC/C(C)=C\CC/C(C)=C\CC/C(C)=C\CC/C(C)=C\CC/C(C)=C\CC/C(C)=C\CO
EC numbers: 3.1.4

The same reaction in each source database:
- MetaCyc RXN-9970: di-trans, poly-cis-polyprenyl diphosphate (C80) + H2O => a di-trans, poly-cis-polyprenol + diphosphate
- ModelSEED rxn25953 (RXN-9970.c): H2O + di-trans, poly-cis-polyprenyl diphosphate (C80) = PPi + H+ + di-trans, poly-cis-polyprenol (C80)
